Reaction: Acetyl-CoA + Tryptamine <-> Coenzyme A + N-Acetyltryptamine (SABIO-RK)

Homo sapiens: aralkylamine N-acetyltransferase (EC 2.3.1.87), AANAT (Q16613). Source: cAmp regulation of arylalkylamine N-acetyltransferase (AANAT, EC 2.3.1.87): a new cell line (1E7) provides evidence of intracellular AANAT activation (PMID 11313340).
  - Tryptamine + Acetyl-CoA => N-Acetyltryptamine + Coenzyme A; rate law Michaelis-Menten; recombinant; pH 6.8, 30 °C; Km(Tryptamine) 0.00012 ± 4e-05 M, concentration(Tryptamine) 4e-05 to 0.02 M, concentration(Acetyl-CoA) 0.001 M
  - Tryptamine + Acetyl-CoA => Coenzyme A + N-Acetyltryptamine; rate law Michaelis-Menten; recombinant; pH 6.8, 30 °C; concentration(Tryptamine) 4e-05 to 0.02 M, concentration(Acetyl-CoA) 0.001 M, Km(Tryptamine) 0.00013 ± 3e-05 M
Oryza sativa: aralkylamine N-acetyltransferase (EC 2.3.1.87), SNAT1 (Q5KQI6). Source: Molecular cloning of rice serotonin N-acetyltransferase, the penultimate gene in plant melatonin biosynthesis (PMID 22998587).
  - Acetyl-CoA + Tryptamine => Coenzyme A + N-Acetyltryptamine
  values for mutant 83 N-terminal residues deletion, pH 8.8, 30.0 °C: Km(Tryptamine) 0.000836 M
Ovis aries: aralkylamine N-acetyltransferase (EC 2.3.1.87).
  - Acetyl-CoA + Tryptamine => Coenzyme A + N-Acetyltryptamine; rate law Uncompetitive product inhibition; recombinant; pH 6.8, 30 °C; concentration(Acetyl-CoA) 0.0001 to 0.003 M, Ki(N-Acetyltryptamine) 0.000331 ± 2.3e-05 M, concentration(Tryptamine) 0.0002 M, concentration(unknown compound) 5e-09 to 3e-08 M
  - Acetyl-CoA + Tryptamine => N-Acetyltryptamine + Coenzyme A; rate law Competitive inhibition; recombinant; pH 8, 25 °C; concentration(Tryptamine) 0.0003 M, concentration(Acetyl-CoA) 0.0003 M, Ki(CoA-S-acetyl 5-bromotryptamine) 2.2e-08 M
Ovis aries: aralkylamine N-acetyltransferase (EC 2.3.1.87), AANAT (Q29495). Source: Mechanism-based inhibition of the melatonin rhythm enzyme: pharmacologic exploitation of active site functional plasticity (PMID 10535937).
  - Acetyl-CoA + Tryptamine => N-Acetyltryptamine + Coenzyme A; tissue pineal gland; inhibited by CoA-S-acetyl tryptamine; rate law Competitive inhibition; recombinant; pH 8, 25 °C; concentration(Acetyl-CoA) 0.0003 M, concentration(Tryptamine) 0.0003 M, Ki(CoA-S-acetyl tryptamine) 4.8e-08 M
  - Acetyl-CoA + Tryptamine => N-Acetyltryptamine + Coenzyme A; tissue pineal gland; inhibited by CoA-S-propanoyl tryptamine; rate law Competitive inhibition; recombinant; pH 8, 25 °C; Ki(CoA-S-propanoyl tryptamine) 6.7e-08 M, concentration(Tryptamine) 0.0003 M, concentration(Acetyl-CoA) 0.0003 M
  - Acetyl-CoA + Tryptamine => N-Acetyltryptamine + Coenzyme A; tissue pineal gland; inhibited by CoA-S-pentanoyl tryptamine; rate law Competitive inhibition; recombinant; pH 8, 25 °C; concentration(Tryptamine) 0.0003 M, Ki(CoA-S-pentanoyl tryptamine) 3.4e-07 M, concentration(Acetyl-CoA) 0.0003 M
  - Acetyl-CoA + Tryptamine => N-Acetyltryptamine + Coenzyme A; tissue pineal gland; inhibited by CoA-S-hexanoyl tryptamine; rate law Competitive inhibition; recombinant; pH 8, 25 °C; concentration(Tryptamine) 0.0003 M, concentration(Acetyl-CoA) 0.0003 M, Ki(CoA-S-hexanoyl tryptamine) 6.5e-06 M
  - Acetyl-CoA + Tryptamine => N-Acetyltryptamine + Coenzyme A; tissue pineal gland; inhibited by CoA-S-carbonyl tryptamine; rate law Competitive inhibition; recombinant; pH 8, 25 °C; Ki(CoA-S-carbonyl tryptamine) 2e-07 M, concentration(Tryptamine) 0.0003 M, concentration(Acetyl-CoA) 0.0003 M
  - Acetyl-CoA + Tryptamine => N-Acetyltryptamine + Coenzyme A; tissue pineal gland; inhibited by CoA-S-acetyl 5-hydroxytryptamine; rate law Competitive inhibition; recombinant; pH 8, 25 °C; Ki(CoA-S-acetyl 5-hydroxytryptamine) 5.1e-08 M, concentration(Tryptamine) 0.0003 M, concentration(Acetyl-CoA) 0.0003 M
  - Acetyl-CoA + Tryptamine => Coenzyme A + N-Acetyltryptamine; tissue pineal gland; inhibited by N-[2-(S-Phosphopantotheinyl)acetyl]tryptamine amide; rate law Competitive inhibition; recombinant; pH 8, 25 °C; concentration(Acetyl-CoA) 0.0003 M, Ki(N-[2-(S-Phosphopantotheinyl)acetyl]tryptamine amide) 2.4e-05 M, concentration(Tryptamine) 0.0003 M
  - Acetyl-CoA + Tryptamine => N-Acetyltryptamine + Coenzyme A; tissue pineal gland; inhibited by N-[2-(S-Pantetheinyl)acetyl]tryptamine amide; rate law Competitive inhibition; recombinant; pH 8, 25 °C; Ki(N-[2-(S-Pantetheinyl)acetyl]tryptamine amide) 0.0003 M, concentration(Tryptamine) 0.0003 M, concentration(Acetyl-CoA) 0.0003 M
  - Tryptamine + Acetyl-CoA => Coenzyme A + N-Acetyltryptamine; tissue pineal gland; inhibited by N-Bromoacetyltryptamine
  - Tryptamine + Acetyl-CoA => N-Acetyltryptamine + Coenzyme A; tissue pineal gland; inhibited by 3'-dephospho-CoA-S-acetyl tryptamine; rate law Competitive inhibition; recombinant; pH 8, 25 °C; concentration(Tryptamine) 0.0003 M, Ki(3'-dephospho-CoA-S-acetyl tryptamine) 6e-08 M, concentration(Acetyl-CoA) 0.0003 M
Ovis aries: aralkylamine N-acetyltransferase (EC 2.3.1.87), AANAT (Q29495). Source: cAmp regulation of arylalkylamine N-acetyltransferase (AANAT, EC 2.3.1.87): a new cell line (1E7) provides evidence of intracellular AANAT activation (PMID 11313340).
  - Acetyl-CoA + Tryptamine => Coenzyme A + N-Acetyltryptamine; tissue pineal gland; rate law Michaelis-Menten; recombinant; pH 6.8, 30 °C; concentration(Acetyl-CoA) 0.001 M, concentration(Tryptamine) 4e-05 to 0.02 M, Km(Tryptamine) 0.0002 ± 3e-05 M
Ovis aries: aralkylamine N-acetyltransferase (EC 2.3.1.87), AANAT (Q29495). Source: Investigation of the roles of catalytic residues in serotonin N-acetyltransferase (PMID 11884405).
  - Tryptamine + Acetyl-CoA => N-Acetyltryptamine + Coenzyme A
  - Acetyl-CoA + Tryptamine => N-Acetyltryptamine + Coenzyme A
  - Tryptamine + Acetyl-CoA => Coenzyme A + N-Acetyltryptamine
  - Acetyl-CoA + Tryptamine => Coenzyme A + N-Acetyltryptamine
  - Acetyl-CoA + Tryptamine => N-Acetyltryptamine + Coenzyme A; inhibited by CoA-S-acetyl tryptamine
  values for mutant Y168F GST-fusion, pH 6.8, 30.0 °C: Km(Acetyl-CoA) 3e-05 M, Km(Tryptamine) 0.0023 M, kcat(Acetyl-CoA) 0.75 s^-1, kcat(Tryptamine) 0.75 s^-1
  values for mutant H120Q GST-fusion, pH 6.8, 30.0 °C: Km(Acetyl-CoA) 0.00067 M, Km(Tryptamine) 0.0012 M, kcat(Acetyl-CoA) 24.5 s^-1, kcat(Tryptamine) 24.5 s^-1
  values for mutant H122Q GST-fusion, pH 6.8, 30.0 °C: Km(Acetyl-CoA) 0.000791 M, Km(Tryptamine) 0.00478 M, kcat(Acetyl-CoA) 18.1 s^-1, kcat(Tryptamine) 18.1 s^-1
  values for mutant H120Q/H122Q GST-fusion, pH 6.8, 30.0 °C: Km(Acetyl-CoA) 0.00111 M, Km(Tryptamine) 0.0109 M, kcat(Acetyl-CoA) 3.1 s^-1, kcat(Tryptamine) 3.1 s^-1
  values for mutant H120A GST-fusion, pH 6.8, 30.0 °C: Km(Acetyl-CoA) 0.0013 M, Km(Tryptamine) 0.0078 M, kcat(Acetyl-CoA) 5.6 s^-1, kcat(Tryptamine) 5.6 s^-1
  values for mutant H122A GST-fusion, pH 6.8, 30.0 °C: Km(Acetyl-CoA) 0.00086 M, Km(Tryptamine) 0.0028 M, kcat(Acetyl-CoA) 8.9 s^-1, kcat(Tryptamine) 8.9 s^-1
  values for mutant H120A/H122A GST-fusion, pH 6.8, 30.0 °C: Km(Acetyl-CoA) 0.0076 M, Km(Tryptamine) 0.0046 M, kcat(Acetyl-CoA) 0.094 s^-1, kcat(Tryptamine) 0.094 s^-1
  values for mutant H122E GST-fusion, pH 6.8, 30.0 °C: Km(Acetyl-CoA) 0.0015 M, Km(Tryptamine) 0.003 M, kcat(Acetyl-CoA) 2.1 s^-1, kcat(Tryptamine) 2.1 s^-1
  values for mutant H120E GST-fusion, pH 6.8, 30.0 °C: kcat(Acetyl-CoA) 0.04 s^-1
Ovis aries: aralkylamine N-acetyltransferase (EC 2.3.1.87), AANAT (Q29495). Source: Arylamine N-acetyltransferase and arylalkylamine N-acetyltransferase in the mammalian pineal gland (PMID 6469990).
  - Tryptamine + Acetyl-CoA => N-Acetyltryptamine + Coenzyme A; tissue pineal gland; pH 6.8, 37 °C; Vmax 7.333e-09 ± 6.6e-10 mol s^-1 g^-1, concentration(Acetyl-CoA) 0.001 M, Km(Tryptamine) 0.00011 ± 2e-05 M
  - Acetyl-CoA + Tryptamine => Coenzyme A + N-Acetyltryptamine; tissue pineal gland; pH 6.8, 37 °C; Km(Acetyl-CoA) 7.8e-05 ± 4.212e-06 M, Vmax 2.55e-08 ± 1.02e-09 mol s^-1 g^-1, concentration(Tryptamine) 0.001 M
Ovis aries: aralkylamine N-acetyltransferase (EC 2.3.1.87), AANAT (Q29495). Source: Kinetic analysis of the catalytic mechanism of serotonin N-acetyltransferase (EC 2.3.1.87) (PMID 9446620).
  - Tryptamine + Acetyl-CoA => N-Acetyltryptamine + Coenzyme A; rate law Michaelis-Menten; recombinant; pH 6.8, 30 °C; concentration(Acetyl-CoA) 0.0001 to 0.003 M, kcat 25 ± 1 s^-1, concentration(unknown compound) 5e-09 to 3e-08 M, concentration(Tryptamine) 0.001 M, Km(Acetyl-CoA) 0.000289 ± 1.3e-05 M
  - Tryptamine + Acetyl-CoA => N-Acetyltryptamine + Coenzyme A; rate law Michaelis-Menten; recombinant; pH 6.8, 30 °C; concentration(Acetyl-CoA) 0.0001 to 0.003 M, concentration(Tryptamine) 0.001 M, kcat 25 ± 1 s^-1, Km(Acetyl-CoA) 0.000178 ± 1.3e-05 M, concentration(unknown compound) 5e-09 to 3e-08 M
  - Acetyl-CoA + Tryptamine => N-Acetyltryptamine + Coenzyme A; rate law Sequential ordered Bi Bi; recombinant; pH 6.8, 30 °C; concentration(Tryptamine) 5e-05 to 0.001 M, concentration(unknown compound) 5e-09 to 3e-08 M, Km(Tryptamine) 0.000147 ± 2.3e-05 M, kcat 30.4 ± 1.4 s^-1, concentration(Acetyl-CoA) 0.0001 to 0.002 M, Ki(Acetyl-CoA) 0.000509 ± 0.000156 M, Km(Acetyl-CoA) 0.000212 ± 3.9e-05 M
  - Tryptamine + Acetyl-CoA => N-Acetyltryptamine + Coenzyme A; inhibited by desulfo-CoA; rate law Competitive dead-end inhibition; recombinant; pH 6.8, 30 °C; concentration(Acetyl-CoA) 0.0001 to 0.002 M, concentration(Tryptamine) 0.001 M, Ki(desulfo-CoA) 0.00102 ± 0.0002 M, concentration(desulfo-CoA) 0 to 0.0015 M, concentration(unknown compound) 5e-09 to 3e-08 M
  - Tryptamine + Acetyl-CoA => Coenzyme A + N-Acetyltryptamine; inhibited by desulfo-CoA; rate law Noncompetitive dead-end inhibition; recombinant; pH 6.8, 30 °C; Ki(desulfo-CoA) 0.00149 ± 0.00023 M, concentration(desulfo-CoA) 0 to 0.0027 M, concentration(Acetyl-CoA) 0.0002 M, concentration(unknown compound) 5e-09 to 3e-08 M, concentration(Tryptamine) 5e-05 to 0.001 M, Ki(desulfo-CoA) 0.00134 ± 0.00045 M
  - Tryptamine + Acetyl-CoA => N-Acetyltryptamine + Coenzyme A; inhibited by Indole-3-ethanol; rate law Competitive dead-end inhibition; recombinant; pH 6.8, 30 °C; concentration(unknown compound) 5e-07 M, concentration(Tryptamine) 5e-05 to 0.001 M, Ki(Indole-3-ethanol) 0.00068 ± 7.8e-05 M, concentration(Indole-3-ethanol) 0 to 0.001 M, concentration(Acetyl-CoA) 0.001 M
  - Acetyl-CoA + Tryptamine => Coenzyme A + N-Acetyltryptamine; inhibited by Indole-3-ethanol; rate law Uncompetitive dead-end inhibition; recombinant; pH 6.8, 30 °C; concentration(Tryptamine) 0.0002 M, concentration(Acetyl-CoA) 0.0001 to 0.003 M, concentration(unknown compound) 5e-09 to 3e-08 M, concentration(Indole-3-ethanol) 0 to 0.0024 M, Ki(Indole-3-ethanol) 0.00136 ± 0.00012 M
  - Acetyl-CoA + Tryptamine => Coenzyme A + N-Acetyltryptamine; rate law Noncompetitive product inhibition; recombinant; pH 6.8, 30 °C; concentration(Tryptamine) 5e-05 to 0.001 M, concentration(Acetyl-CoA) 0.001 M, concentration(unknown compound) 5e-09 to 3e-08 M, concentration(N-Acetyltryptamine) 0 to 0.0008 M, Ki(N-Acetyltryptamine) 0.000916 ± 0.00016 M, Ki(N-Acetyltryptamine) 0.000205 ± 2.9e-05 M
  - Tryptamine + Acetyl-CoA => Coenzyme A + N-Acetyltryptamine; rate law Michaelis-Menten; recombinant; pH 6.8, 30 °C; Km(Tryptamine) 0.000168 ± 1.4e-05 M, concentration(Tryptamine) 5e-05 to 0.001 M, kcat 25 ± 1 s^-1, concentration(Acetyl-CoA) 0.001 M, concentration(unknown compound) 5e-09 to 3e-08 M
  - Acetyl-CoA + Tryptamine => N-Acetyltryptamine + Coenzyme A; rate law Michaelis-Menten; recombinant; pH 6.8, 30 °C; concentration(Tryptamine) 5e-05 to 0.001 M, concentration(unknown compound) 5e-09 to 3e-08 M, Km(Tryptamine) 0.000125 ± 1.4e-05 M, concentration(Acetyl-CoA) 0.001 M, kcat 25 ± 1 s^-1
Rattus norvegicus: aralkylamine N-acetyltransferase (EC 2.3.1.87), Aanat (Q64666). Source: Mechanism-based inhibition of the melatonin rhythm enzyme: pharmacologic exploitation of active site functional plasticity (PMID 10535937).
  - Tryptamine + Acetyl-CoA => N-Acetyltryptamine + Coenzyme A; inhibited by N-Bromoacetyltryptamine; IC50(N-Bromoacetyltryptamine) 5e-07 M
Rattus norvegicus: aralkylamine N-acetyltransferase (EC 2.3.1.87), Aanat (Q64666). Source: Arylamine N-acetyltransferase and arylalkylamine N-acetyltransferase in the mammalian pineal gland (PMID 6469990).
  - Acetyl-CoA + Tryptamine => N-Acetyltryptamine + Coenzyme A; tissue pineal gland; pH 6.8, 37 °C; Km(Tryptamine) 0.0035 ± 0.0005 M, concentration(Acetyl-CoA) 0.001 M, Vmax 4.583e-08 ± 1.333e-08 mol s^-1 g^-1
  - Acetyl-CoA + Tryptamine => N-Acetyltryptamine + Coenzyme A; tissue pineal gland; pH 6.8, 37 °C; concentration(Tryptamine) 0.01 M, Vmax 8.367e-08 ± 3.347e-09 mol s^-1 g^-1, Km(Acetyl-CoA) 0.00015 ± 1.74e-05 M
  - Tryptamine + Acetyl-CoA => N-Acetyltryptamine + Coenzyme A; tissue pineal gland; pH 6.8, 37 °C; Km(Tryptamine) 0.0034 M, concentration(Acetyl-CoA) 0 to 0.001 M, concentration(Tryptamine) 0 to 0.01 M, Km(Acetyl-CoA) 0.00022 M
  - Acetyl-CoA + Tryptamine => Coenzyme A + N-Acetyltryptamine; tissue pineal gland; pH 6.8, 37 °C; Km(Tryptamine) 0.00086 ± 5.16e-05 M, concentration(Acetyl-CoA) 0.001 M
  - Acetyl-CoA + Tryptamine => Coenzyme A + N-Acetyltryptamine; tissue pineal gland; pH 6.8, 37 °C; Km(Tryptamine) 0.0018 ± 0.00036 M, concentration(Acetyl-CoA) 0.001 M